N,O-diacylethanolamines

SwissLipids class SLM:000508875.
Parent class: N-(fatty acyl)-amine
Formula: C4H5NO3R2
SMILES: [*]C(=O)NCCOC([*])=O
ChEBI: CHEBI:84481
Lipid structures in the class: 2